Transport systems of one family in the Transporter Classification Database (Putative transport proteins).

Putative transport protein of 1298 aas and possibly 16 TMSs in an apparent 6 + 2 + 2 + 6 TMS arrangement.
Example: Putative transport protein of Plasmodium falciparum
Protein: PF3D7_0924500 (C0H557) - Uncharacterized protein - Plasmodium falciparum (isolate 3D7) - 15 TMS

Putative transport protein of 1300 aas and ~18 TMSs in a 3 + 6 + 6 + 3 TMS arrangement.
Example: Putative transport protein of Toxoplasma gondii
Protein: XP_002368574.1 - hypothetical protein TGME49_292330 - Toxoplasma gondii ME49 - 16 TMS

Putative transport protein of 706 aas and ~ 9 - 11 TMSs in a 5 or 6 TMS cluster (residues 1 - 270) + a 4 or 5 TMSs cluster (residues 490 - 620).
Example: PTP of Theileria parva
Protein: XP_763098.1 - hypothetical protein - Theileria parva strain Muguga - 9 TMS

Putative transport protein, BMR1, of 668 aas and ~ 14 - 16 TMSs in an apparent 8 + 6 - 8 TMS arrangement.
Example: BMR1 of Babesia microti
Protein: XP_021338178.1 - hypothetical protein BMR1_02g02265 - Babesia microti strain RI - 14 TMS

Integral membrane protein of 901 aas and ~16 TMSs in an 8 (residues 1 - 270) + 5 (residues 450 - 650) + 3 (residues 700 - 790) TMS arrangement.
Example: IMP of Cryptosporidium abiquitum
Protein: XP_028876425.1 - uncharacterized protein cubi_01939 - Cryptosporidium ubiquitum - 11 TMS

NEDD8 ubiquitin conjugation enzyme, Ubc12, of 1198 aas showing regions with similarity with DnaJ homologues and with ubiquitin conjugating enzymes. It may have a strongly hydrophilic N-terminal domain of about 600 residues, followed by a 7 TMS region (residues 601 - 830), followed by 2 TMSs (residues 980 - 1040), followed by 2 more TMSs (residues 1140 - 1180).
Example: Ubc12 of Symbiodinium microadriaticum
Protein: OLP90381.1 - NEDD8-conjugating enzyme Ubc12 - Symbiodinium microadriaticum - 9 TMS

Uncharacterized protein of 601 aas and either 10 TMSs (6 + 2 + 2) or 11 (9 + 2) TMSs.
Example: UP of Amoebophrya sp.
Protein: CAD7941936.1 - unnamed protein product - Amoebophrya sp. A120 - 6 TMS

Uncharacterized protein of 536 aas and 7 TMSs in a 4 + 3 TMS arrangement. This protein and the other proteins of this size or smaller may be fragments of full sized proteins.
Example: UP of Cardiosporidium cionae
Protein: KAF8819244.1 - hypothetical protein IE077_001340 - Cardiosporidium cionae - 7 TMS

Uncharacterized protein of 1108 aas and 14 putative TMSs in a 6 + 2 + 4 + 2 TMS arrangement.
Example: UP of Gregarina niphandrodes
Protein: XP_011131634.1 - putative transmembrane protein - Gregarina niphandrodes - 13 TMS

Name of this entry: The Large 14 - 16 TMS Putative Transporter (LPT) Family (TC 9.B.440).